A drug

Properties
  Formula: (C6H6NO3S)2. 4H2O. Zn
  Exact mass: 479.9851
  Mol weight: 481.81

Efficacy
  Antibacterial

The drug described above: Sulfanilate zinc (USAN)
KEGG drug D05950
Also called: Sulfanilate zinc tetrahydrate; Zizin (TN)

Comment
  Sulfonamide

Cross-references
  CAS: 31884-76-1
  PubChem: 47207608
  LigandBox: D05950
